PET100: pathway-derived functional interactions
Reactome functional interaction network. Organism: Homo sapiens.

- PET100 is functionally linked, without direction, to [same complex] PET117, PNKD, TACO1.
- PET100 is functionally linked, without direction, to [same reaction] CMC1, COA1, COA3, COX14, COX4I1, COX4I2, COX5A, COX6C, MT-CO1, SMIM20, SURF1, TIMM21, TMEM223.